EC 2.3.2.21: cyclo(L-tyrosyl-L-tyrosyl) synthase (BRENDA)
Reaction: 2 L-tyrosyl-tRNATyr = 2 tRNATyr + cyclo(L-tyrosyl-L-tyrosyl)
Class: Transferases > Acyltransferases > Aminoacyltransferases
Synonyms: cyclodityrosine synthetase, cYY synthase, Rv2275
BRENDA pathways: tyrosine metabolism
MetaCyc pathways: mycocyclosin biosynthesis

Protein:
- Mycobacterium tuberculosis, Nocardiopsis prasina [Gondry 2009, Brockmeyer 2017]
- Rv2275 (P9WPF9); Mycobacterium tuberculosis, Mycobacterium tuberculosis ATCC 25618, Mycobacterium tuberculosis H37Rv [Bourgeois 2018, Borgman 2019]
- Rv2275 (P9WPF9) (putative); Mycobacterium tuberculosis, Mycobacterium tuberculosis H37Rv [Vetting 2010]

Reaction and mechanism:
- 2 L-tyrosyl-tRNATyr = 2 tRNATyr + cyclo(L-tyrosyl-L-tyrosyl) (reaction proceeds via a covalent intermediate in which L-tyrosine is transferred from Tyr-tRNATyr to an active site serine, S88, by transesterification and with residue E233 serving as a critical base catalyzing dipeptide bond formation); Mycobacterium tuberculosis [Vetting 2010]

Natural substrates and products:
- Rv2275 is established as a CDPS that catalyzes formation of cyclo(L-tyrosyl-L-tyrosyl) as its major product, along with a handful of minor products containing tyrosine; Mycobacterium tuberculosis [Borgman 2019]
- 2 L-tyrosyl-tRNATyr -> 2 tRNATyr + cyclo(L-tyrosyl-L-tyrosyl); Mycobacterium tuberculosis [Borgman 2019]
- 2 L-tyrosyl-tRNATyr -> tRNATyr + cyclo(L-tyrosyl-L-tyrosyl); Nocardiopsis prasina [Brockmeyer 2017]
- L-tyrosyl-tRNATyr + L-phenylalanyl-tRNAPhe -> tRNATyr + tRNAPhe + cyclo(L-tyrosyl-L-phenylalanyl); Nocardiopsis prasina [Brockmeyer 2017]

Substrates and products:
- cyclodipeptide synthases (CDPSs) use two aminoacyl-tRNAs to catalyze the formation of two peptide bonds leading to cyclodipeptides. Catalytic mechanism, overview; Mycobacterium tuberculosis, Mycobacterium tuberculosis H37Rv, Mycobacterium tuberculosis ATCC 25618 [Bourgeois 2018]
- cyclodipeptides synthesized by gene product Rv2275 always contain L-tyrosine; Mycobacterium tuberculosis [Gondry 2009]
- 2 L-tyrosyl-tRNALeu -> 2 tRNATyr + cyclo(L-tyrosyl-L-tyrosyl); Mycobacterium tuberculosis [Gondry 2009]
- 2 L-tyrosyl-tRNATyr -> 2 tRNATyr + cyclo(L-tyrosyl-L-tyrosyl); Mycobacterium tuberculosis, Mycobacterium tuberculosis H37Rv, Nocardiopsis prasina [Vetting 2010, Brockmeyer 2017]

Function:
- CDPSs structure comparisons, comparison of the XYP and NYH enzymes shows that the two subfamilies mainly differ in the first half of their Rossmann fold, overview. The CDPS adopts a common architecture with a monomer built around a Rossmann fold domain that displays structural similarity to the catalytic domain of the two class Ic aminoacyl-tRNA synthetases (aaRSs), TyrRS and TrpRS. It contains a deep surface-accessible pocket P1, the location of which corresponds to that of the aminoacyl-binding pocket of the two aaRSs. The XYP and the NYH architectures appear as two solutions to stabilize Y202 and facilitate the reactivity of the catalytic S37. The XYP and the NYH architectures appear as two solutions to stabilize Y202 and facilitate the reactivity of the catalytic S37. Despite these differences, the key catalytic residues (S37, Y202, Y178 and E182, AlbC numbering) are conserved in all CDPSs and have a same location in the catalytic centre of the enzymes. Residues belonging to the signature sequences play parallel roles in the two subfamilies, contributing to the positioning of the catalytic serine and of the crucial Y202 residue. The mode of action of the signature residues however differs, with a more complex network of hydrogen bonds in NYH enzymes. Notably, the signature residues are located in the two catalytic loops at the switch point between the two halves of the Rossmann fold; Mycobacterium tuberculosis [Bourgeois 2018]
- strong influence on product accumulation of the amino acid residues in pocket P1; Nocardiopsis prasina [Brockmeyer 2017]
- the CDPS catalytic mechanism entails initial covalent tethering of the aminoacyl moiety from the first aa-tRNA substrate onto a conserved active site serine (Ser) residue. Nucleophilic attack of the amino nitrogen on the carbonyl carbon from the second aa-tRNA substrate yields the first peptide bond. The resulting enzyme-linked dipeptidyl intermediate then undergoes intramolecular peptide bond formation to yield the DKP group with concomitant release from the active site. The two aa-tRNA substrates bind at different sites of the CDPS; Mycobacterium tuberculosis [Borgman 2019]
- evolution (CDPSs fall into two subfamilies, NYH and XYP, characterized by the presence of specific sequence signatures. Comparison of the XYP and NYH enzymes shows that the two subfamilies mainly differ in the first half of their Rossmann fold. The XYP and NYH motifs correspond to two structural solutions to facilitate the reactivity of the catalytic serine residue. The CDPS from Mycobacterium tuberculosis belongs to the NYH subfamily); Mycobacterium tuberculosis [Bourgeois 2018]
- evolution (the enzyme belongs to the CDPS family, NYH subfamily containing the catalytic residues Asn40, Tyr178, and His203 (AlbC numbering). The exception of Tyr196, CDPS-Np shares identical amino acids in other positions with one or more CDPSs in pocket P1); Nocardiopsis prasina [Brockmeyer 2017]
- metabolism (comparison of different CDPS-containing biosynthetic pathways, enzyme Rv2275 is involved in the mycocyclosin biosynthetic pathway, overview. Rv2275 is established as a CDPS that catalyzes formation of cyclo(L-tyrosyl-L-tyrosyl) as its major product, along with a handful of minor products containing tyrosine); Mycobacterium tuberculosis [Borgman 2019]
- physiological function (cyclodipeptide synthases (CDPSs) are recognized catalysts of 2,5-diketopiperazine (DKP) assembly, employing two aminoacyl-tRNAs (aa-tRNAs) as substrates. Representative 2,5-diketopiperazine (DKP) natural products and bioactivities, overview); Mycobacterium tuberculosis [Borgman 2019]

Variants:
- T82A (site-directed mutagenesis, cYY/cYF product ratio compared to wild-type enzyme); Nocardiopsis prasina [Brockmeyer 2017]
- T82A/Y196F (site-directed mutagenesis, cYY/cYF product ratio compared to wild-type enzyme); Nocardiopsis prasina [Brockmeyer 2017]
- T82A/Y196L (site-directed mutagenesis, cYY/cYF product ratio compared to wild-type enzyme); Nocardiopsis prasina [Brockmeyer 2017]
- T82V (site-directed mutagenesis, cYY/cYF product ratio compared to wild-type enzyme); Nocardiopsis prasina [Brockmeyer 2017]
- T82V/Y196F (site-directed mutagenesis, an 8fold increase in product formation for cyclo(L-tyrosyl-L-tyrosyl) and 10fold for cyclo(L-tyrosyl-L-phenylalanyl) are detected in the double mutant compared to the wild-type, cYY/cYF product ratio compared to wild-type enzyme); Nocardiopsis prasina [Brockmeyer 2017]
- T82V/Y196L (site-directed mutagenesis, cYY/cYF product ratio compared to wild-type enzyme); Nocardiopsis prasina [Brockmeyer 2017]
- Y196F (site-directed mutagenesis, cYY/cYF product ratio compared to wild-type enzyme); Nocardiopsis prasina [Brockmeyer 2017]
- Y196L (site-directed mutagenesis, cYY/cYF product ratio compared to wild-type enzyme); Nocardiopsis prasina [Brockmeyer 2017]

Temperature optimum:
- 37 °C (in vivo assay at); Nocardiopsis prasina [Brockmeyer 2017]

Crystal structure:
- to 2.0 A resolution. Gene product Rv2275 is structurally related to the class Ic aminoacyl-tRNA-synthetase family of enzymes. Reaction proceeds via a covalent intermediate in which L-tyrosine is transferred from Tyr-tRNATyr to an active site serine, S88, by transesterification and with residue E233 serving as a critical base catalyzing dipeptide bond formation; Mycobacterium tuberculosis [Vetting 2010]

Cloning:
- gene Rv2275, recombinant expression in Escherichia coli strain BL21AI, subcloning in Escherichia coli strain DH5alpha; Mycobacterium tuberculosis [Bourgeois 2018]
- recombinant overexpression of His-tagged wild-type and mutant enzymes in Escherichia coli resulted in the formation of cyclo-(L-Tyr-L-Tyr) as the minor and cyclo-(L-Tyr-L-Phe) as the major products; Nocardiopsis prasina [Brockmeyer 2017]

Purification:
- recombinant enzyme from Escherichia coli strain BL21AI; Mycobacterium tuberculosis [Bourgeois 2018]
- recombinant His-tagged wild-type and mutant enzymes from Escherichia coli by nickel affinity chromatography; Nocardiopsis prasina [Brockmeyer 2017]

Application:
- synthesis (cyclodipeptide synthases (CDPSs) use two aminoacyl-tRNAs to catalyze the formation of two peptide bonds leading to cyclodipeptides that can be further used for the synthesis of diketopiperazines); Mycobacterium tuberculosis [Bourgeois 2018]

Names used:
- CDPS; Nocardiopsis prasina, Mycobacterium tuberculosis [Brockmeyer 2017, Bourgeois 2018, Borgman 2019]
- CDPS-Np; Nocardiopsis prasina [Brockmeyer 2017]
- cyclo(L-tyrosyl-L-tyrosyl) synthase; Mycobacterium tuberculosis [Bourgeois 2018]
- cyclodipeptide synthase; Nocardiopsis prasina, Mycobacterium tuberculosis [Brockmeyer 2017, Bourgeois 2018, Borgman 2019]
- cyclodityrosine synthetase; Mycobacterium tuberculosis [Vetting 2010]
- cYY synthase; Mycobacterium tuberculosis [Gondry 2009]
- Rv2275; Mycobacterium tuberculosis [Gondry 2009, Bourgeois 2018, Borgman 2019]

References:
[Gondry 2009] Gondry, M.; Sauguet, L.; Belin, P.; Thai, R.; Amouroux, R.; Tellier, C.; Tuphile, K.; Jacquet, M.; Braud, S.; Courcon, M.; Masson, C.; Dubois, S.; Lautru, S.; Lecoq, A.; Hashimoto, S.; Genet, R.; Pernodet, J.L. Cyclodipeptide synthases are a family of tRNA-dependent peptide bond-forming enzymes (2009), Nat. Chem. Biol., 5, 414-420.
[Vetting 2010] Vetting, M.W.; Hegde, S.S.; Blanchard, J.S. The structure and mechanism of the Mycobacterium tuberculosis cyclodityrosine synthetase (2010), Nat. Chem. Biol., 6, 797-799.
[Brockmeyer 2017] Brockmeyer, K.; Li, S.M. Mutations of residues in pocket P1 of a cyclodipeptide synthase strongly increase product formation (2017), J. Nat. Prod., 80, 2917-2922 .
[Bourgeois 2018] Bourgeois, G.; Seguin, J.; Babin, M.; Belin, P.; Moutiez, M.; Mechulam, Y.; Gondry, M.; Schmitt, E. Structural basis for partition of the cyclodipeptide synthases into two subfamilies (2018), J. Struct. Biol., 203, 17-26 .
[Borgman 2019] Borgman, P.; Lopez, R.; Lane, A. The expanding spectrum of diketopiperazine natural product biosynthetic pathways containing cyclodipeptide synthases (2019), Org. Biomol. Chem., 17, 2305-2314 .